Signaling and transport processes related to the carnivorous lifestyle of plants living on nutrient-poor soil
Signaling and transport processes related to the carnivorous lifestyle of plants living on nutrient-poor soil. Jennifer Böhm, et al. Plant Physiol. 2021 Dec;187(4):2017-2031. PMC8890503, F3

Gland cell activation by the JA and Ca2+signaling pathways to enable prey digestion and nutrient uptake. The expression of transport proteins to acidify the formed stomach after trap closure as well as the expression of digestive enzymes, like hydrolases etc., are induced via the JA signaling pathway (blue). Although, the associated transport proteins are not known in detail, one could suggest the involvement of H+ ATPases and chloride selective channels, which lead to an efflux of HCl into the stomach (left gland). Together with early exocytotic vesicles loaded with proton and chloride ions (green and yellow), the stomach is acidified in order to enable digestive enzyme activity and prey decomposition. The digestive fluid, including a diversity of digestive enzymes, is secreted into the trap and the prey is degraded. Thereby, the fusion process of exocytotic vesicles is triggered by the second messenger calcium (red). The released nutrients (e.g. phosphate, nitrogen species, and potassium) as well as organic compounds and prey derived building blocks are taken up by the gland cells via channel-based transport processes or endocytosis (right gland). DmAMT1 displays an ammonium channel and therefore transports the nitrogen source into the cytosol of the gland cells. The macronutrient potassium is taken up with high capacity and low affinity by the K+ selective DmKT1 channel and the proton-driven, high-affine transporter DmHAK5. Both modules enable a consistent potassium uptake and are activated via the Ca2+-dependent sensor/kinase complex CBL/CIPK. The absorption of prey-derived sodium ions is mediated by the DmHKT1 channel and is further sequestered into the trap vacuole to prevent the toxification of photosynthetically active tissue. The nutrient uptake by transport proteins is furthermore supplemented by endocytosis (gray) that facilitates the absorption of whole proteins as well as the re-absorption of the secreted digestive enzymes. Endocytoses enables the Venus flytrap to finalize the uptake process and to prevent a loss of compounds during the following re-opening. ATP: adenosine triphosphate; expr: expression; CBL: Calcineurin B-like protein; CIPK: CBL-interacting protein kinase.
